Cinnarizine H1 Antihistamine Smooth Muscle Relaxation Action Pathway (SMP0174893, PW176579)

Organism: Homo sapiens
Category: Metabolite Pathway / Drug Action

Summary:
Cinnarizine is an anti-histaminic drug. H1-antihistamines interfere with the agonist action of histamine at the H1 receptor and are administered to attenuate inflammatory process in order to treat conditions such as allergic rhinitis, allergic conjunctivitis, and urticaria. H1-antihistamines act on H1 receptors in T-cells to inhibit the immune response, in blood vessels to constrict dilated blood vessels, and in smooth muscles of lungs and intestines to relax those muscles. Allergies causes blood vessel dilation which causes swelling (edema) and fluid leakage. Cinnarizine inhibits the H1 histamine receptor on blood vessel endothelial cells. This normally activates the Gq signalling cascade which activates phospholipase C which catalyzes the production of Inositol 1,4,5-trisphosphate (IP3) and Diacylglycerol (DAG). Because of the inhibition, IP3 doesn't activate the release of calcium from the sarcoplasmic reticulum, and DAG doesn't activate the release of calcium into the cytosol of the endothelial cell. This causes a low concentration of calcium in the cytosol, and it, therefore, cannot bind to calmodulin. Calcium bound calmodulin is required for the activation of the calmodulin-binding domain of nitric oxide synthase. The inhibition of nitric oxide synthesis prevents the activation of myosin light chain phosphatase. This causes an accumulation of myosin light chain-phosphate which causes the muscle to contract and the blood vessel to constrict, decreasing the swelling and fluid leakage from the blood vessels caused by allergens.

Proteins:
Protein kinase C alpha type (PRKCA, P17252); Myosin light chain kinase, smooth muscle (MYLK, Q15746); Histamine H1 receptor (HRH1, P35367); Voltage-dependent P/Q-type calcium channel subunit alpha-1A (CACNA1A, O00555); Voltage-dependent L-type calcium channel subunit beta-1 (CACNB1, Q02641); Voltage-dependent calcium channel subunit alpha-2/delta-2 (CACNA2D2, Q9NY47); Inositol 1,4,5-trisphosphate receptor type 1 (ITPR1, Q14643); Myosin light chain 3 (MYL3, P08590); Calmodulin-1 (CALM1, P0DP23); Phospholipase; Calmodulin; Kinase

Genes in the diagram:
GNAQ, PLCB1, PPP1CB

Compounds and other labels in the diagram:
Calcium; Cinnarizine; diacylglycerol; Histamine; Inhibition; Inositol 1,4,5-trisphosphate; Magnesium; Manganese; Phosphatidylinositol 4,5-bisphosphate; Protein

References:
PMID 29126136, PMID 17139284, PMID 17016423, PMID 6387510, PMID 6385987, PMID 7925473, PMID 12508121, PMID 3417683, PMID 3357795, PMID 2789520, PMID 11118617, PMID 10760467, PMID 9628581, PMID 10198165, PMID 8575746, PMID 9160829